Reaction: 2-formamidobenzaldehyde (MNXM4289) = indole (MNXM735090) + O2 (MNXM735438)
Mass and charge balanced.
Compounds:
- 2-formamidobenzaldehyde (MNXM4289; chebi:18033), C8H7NO2, charge 0, SMILES O=CNC1=C(C=O)C=CC=C1
- indole (MNXM735090; chebi:16881), C8H7N, charge 0, SMILES C1=CC2=C(C=C1)NC=C2
- O2 (MNXM735438; chebi:15379), O2, charge 0, SMILES O=O

The same reaction in each source database:
- KEGG: Indole + Oxygen <=> 2-Formylaminobenzaldehyde
- MetaCyc: dioxygen + indole => 2-formylaminobenzaldehyde
- Rhea: indole + O2 = 2-formamidobenzaldehyde
- ModelSEED: O2 + indol = 2-Formylaminobenzaldehyde

Names: indole:oxygen 2,3-oxidoreductase (decyclizing); Indole:oxygen 2,3-oxidoreductase (decyclizing); IDO (ambiguous); R02338; indole 2,3-dioxygenase; indole oxidase; indole-oxygen 2,3-oxidoreductase (decyclizing); indole:O2 oxidoreductase; indoleamine 2,3-dioxygenase (ambiguous)
EC numbers: 1.13.11.17 (indole 2,3-dioxygenase)
Source identifiers: KEGG R02338, MetaCyc INDOLE-23-DIOXYGENASE-RXN, Rhea 11212, ModelSEED rxn01680
MetaNetX MNXR147619
